Pathway: gluconeogenesis
Organism: Clostridium botulinum (strain Loch Maree / Type A3)

Class: Carbohydrate biosynthesis

Member: Fructose-1,6-bisphosphatase class 3, gene fbp (CLK_3727), UniProt B1KVJ4, EC 3.1.3.11
  beta-D-fructose 1,6-bisphosphate + H2O = beta-D-fructose 6-phosphate + phosphate [RHEA:11064]
  Cofactors: Mn(2+)
  Evidence for the pathway: by sequence model
Member: Glucose-6-phosphate isomerase, gene pgi (CLK_2695), UniProt B1L1I1, EC 5.3.1.9
  alpha-D-glucose 6-phosphate = beta-D-fructose 6-phosphate [RHEA:11816]
  Location: Cytoplasm
  Function: Catalyzes the reversible isomerization of glucose-6-phosphate to fructose-6-phosphate.
  Evidence for the pathway: by sequence model
Member: Triosephosphate isomerase, gene tpiA (CLK_3410), UniProt B1KTJ6, EC 5.3.1.1
  D-glyceraldehyde 3-phosphate = dihydroxyacetone phosphate [RHEA:18585]
  Location: Cytoplasm
  Function: Involved in the gluconeogenesis. Catalyzes stereospecifically the conversion of dihydroxyacetone phosphate (DHAP) to D-glyceraldehyde-3-phosphate (G3P).
  Evidence for the pathway: by sequence model
